E3 ubiquitin ligase: MARCHF2 (membrane associated ring-CH-type finger 2)
Species: Mus musculus
Database: UbiBrowser, known E3 ligase substrates
Description: E3 family: RING

Substrates (2):
- Tfrc (transferrin receptor): PMID 22199232
- Cd86 (CD86 antigen): PMID 22199232
